Organism: Saccharomyces cerevisiae S288C
Source: Gene Ontology annotations (SGD)

Targets (1):
- RAD51 (S000000897), recombinase RAD51: target of ATPase regulator activity, direct assay, PMID 39145931

Protein: RTT105
Regulator gene: S000000906, Rtt105p
